Curated chemical-gene interactions, Comparative Toxicogenomics Database
Organism: Mus musculus

Interactions in context:
- the compound results in increased activity of [AHR protein co-treated with ARNT protein] (PMID 10581206)

Compound: 1-ethylpyrene (MeSH C121407)
